MNXR202672: reaction in the MetaNetX namespace

Reaction: (2S)-2-hydroxy-2-phenylpropanenitrile = acetophenone + hydrogen cyanide
Mass and charge balanced.
Compounds:
- (2S)-2-hydroxy-2-phenylpropanenitrile (MNXM1379836; chebi:197351), C9H9NO, charge 0, SMILES C[C@@](O)(C#N)C1=CC=CC=C1
- acetophenone (MNXM1719; chebi:27632), C8H8O, charge 0, SMILES CC(=O)C1=CC=CC=C1
- hydrogen cyanide (MNXM727657; chebi:18407), CHN, charge 0, SMILES [H]C#N

The same reaction in each source database:
- Rhea 77495: acetophenone + hydrogen cyanide = (2S)-2-hydroxy-2-phenylpropanenitrile
